Compound: N-Acetyl-L-aspartate
KEGG compound C01042
Also called: N-Acetyl-L-aspartic acid

## Properties
  Formula: C6H9NO5
  Exact mass: 175.0481
  Mol weight: 175.14

## Reactions
  Acetyl-CoA + L-Aspartate <=> CoA + N-Acetyl-L-aspartate (R00487, EC 2.3.1.17)
  N-Acetyl-L-aspartate + H2O <=> Acetate + L-Aspartate (R00488, EC 3.5.1.15)
  ATP + N-Acetyl-L-aspartate + L-Glutamate <=> ADP + Orthophosphate + N-Acetylaspartylglutamate (R10678, EC 6.3.2.41, 6.3.2.42)
  2 ATP + N-Acetyl-L-aspartate + 2 L-Glutamate <=> 2 ADP + 2 Orthophosphate + N-Acetylaspartylglutamylglutamate (R10679, EC 6.3.2.42)
  N-Acetylaspartylglutamate + H2O <=> N-Acetyl-L-aspartate + L-Glutamate (R10687, EC 3.4.17.21)

## Pathways
  Alanine, aspartate and glutamate metabolism (map00250)
  Metabolic pathways (map01100)
  Prostate cancer (map05215)

## Cross-references
  CAS: 997-55-7
  PubChem: 4284
  ChEBI: 16953 21547
  PDB-CCD: KKD[PDBj]
  J-GLOBAL: J62.824G
